Enzyme class EC 3.3.1.-: Hydrolases > Acting on ether bonds > Thioether and trialkylsulfonium hydrolases

Members:

- EC 3.3.1.1: Transferred entry: 3.13.2.1 (adenosylhomocysteinase)
- EC 3.3.1.2: Transferred entry: 3.13.2.2 (Transferred entry: 4.4.1.42)
- EC 3.3.1.3: Transferred entry: 4.4.1.21 (S-ribosylhomocysteine lyase)
